Category: Steroid biosynthesis
Organism: Homo sapiens
Source: UniProt keyword, keyword

Members (44):
1. ACBD3, CH25H, CYB5R1, CYB5R2, CYB5R3, CYP11A1, CYP11B1, CYP1A1, CYP27A1, CYP3A4, CYP3A7, CYP51A1, CYP7B1, CYP8B1, DHCR24, DHCR7, EBP, ERG28, FDFT1, FDPS, HINT2, HMGCR, HMGCS1, HMGCS2, HSD17B1, HSD17B11, HSD17B12, HSD17B2, HSD17B3, HSD17B7, HSD17B8, IDI1, IDI2, LBR, LSS, MSMO1, MVD, MVK, NSDHL, PMVK, PRKAA1, PRKAA2, SC5D, TM7SF2